Kinetic measurements of one enzymatic reaction
Homo sapiens: enzyme, APAF1 (O14727), CASP9 (P55211), CASP3 (P42574). Source: Mathematical modeling identifies inhibitors of apoptosis as mediators of positive feedback and bistability (PMID 16978046).
  forward direction

Reaction: Apaf-1-Caspase-9 complex + Caspase-3 <-> Apaf-1-Caspase-9 complex + Caspase-3 cleaved (SABIO-RK)